Left side:
- Fe(II)-heme i [Fe(II)-heme i(2−)]: CHEBI:147291; formula C49H56FeN4O6, charge -2; SMILES C=CC1=C(C)C2=Cc3c([C@@H](O)CC/C=C(\C)CC/C=C(\C)CCC=C(C)C)c(C)c4n3[Fe-2]35n6c(c(C)c(CCC(=O)[O-])c6=CC6=[N+]3C(=C4)C(CO)=C6CCC(=O)[O-])=CC1=[N+]25
- A [hydrogen acceptor]: CHEBI:13193; formula R, charge 0; SMILES *
- H2O [water]: CHEBI:15377; formula H2O, charge 0; SMILES O
Right side:
- Fe(II)-hydroxyheme i [Fe(II)-hydroxyheme i(2−)]: CHEBI:147292; formula C49H56FeN4O7, charge -2; SMILES C=CC1=C(C)C2=Cc3c([C@@H](O)CC/C=C(\C)CC/C=C(\C)CCC=C(C)C)c(C)c4n3[Fe-2]35n6c(c(C)c(CCC(=O)[O-])c6=CC6=[N+]3C(=C4)C(C(O)O)=C6CCC(=O)[O-])=CC1=[N+]25
- AH2 [hydrogen donor]: CHEBI:17499; formula H2R, charge 0; SMILES [H]*[H]
Reaction SMILES (left to right): C=CC1=C(C)/C2=C/C3=C([C@@H](O)CC/C=C(\C)CC/C=C(\C)CCC=C(C)C)C(C)=C4/C=C5/C(CO)=C(CCC(=O)[O-])C6=[N+]5[Fe-2]5(N43)N3C(=C6)C(CCC(=O)[O-])=C(C)/C3=C/C1=[N+]25.*.[H]O[H]>>C=CC1=C(C)/C2=C/C3=C([C@@H](O)CC/C=C(\C)CC/C=C(\C)CCC=C(C)C)C(C)=C4/C=C5/C(C(O)O)=C(CCC(=O)[O-])C6=[N+]5[Fe-2]5(N43)N3C(=C6)C(CCC(=O)[O-])=C(C)/C3=C/C1=[N+]25.[H]*[H]
Status: approved, chemically balanced.

Literature: PMID:16321940, PMID:30397130, PMID:12206660, PMID:15236569, PMID:11248251

These participants make up RHEA:63396: Fe(II)-heme i + A + H2O = Fe(II)-hydroxyheme i + AH2
Cross-references: MetaCyc RXN-18430
Comment: RHEA:63396 part of RHEA:63388
